Reaction: 2 NAD+ + Coenzyme A + (R)-Mevalonate <-> 2 NADH + H+ + 3-Hydroxy-3-methylglutaryl-CoA (SABIO-RK)